Pyridoxal 5'-phosphate salvage in Bartonella quintana (strain Toulouse) (Rochalimaea quintana)

Class: Cofactor metabolism

Sub-pathway: pyridoxal 5'-phosphate from pyridoxamine 5'-phosphate
Step 1 of 1: Pyridoxine/pyridoxamine 5'-phosphate oxidase, gene pdxH (BQ03480), UniProt Q6G0E0, EC 1.4.3.5
  pyridoxamine 5'-phosphate + O2 + H2O = pyridoxal 5'-phosphate + H2O2 + NH4(+) [RHEA:15817]
  pyridoxine 5'-phosphate + O2 = pyridoxal 5'-phosphate + H2O2 [RHEA:15149]
  Cofactors: FMN
  Function: Catalyzes the oxidation of either pyridoxine 5'-phosphate (PNP) or pyridoxamine 5'-phosphate (PMP) into pyridoxal 5'-phosphate (PLP).
  Evidence for the pathway: by sequence model

Sub-pathway: pyridoxal 5'-phosphate from pyridoxine 5'-phosphate
Step 1 of 1: Pyridoxine/pyridoxamine 5'-phosphate oxidase, gene pdxH (BQ03480), UniProt Q6G0E0, EC 1.4.3.5
  pyridoxamine 5'-phosphate + O2 + H2O = pyridoxal 5'-phosphate + H2O2 + NH4(+) [RHEA:15817]
  pyridoxine 5'-phosphate + O2 = pyridoxal 5'-phosphate + H2O2 [RHEA:15149]
  Cofactors: FMN
  Function: Catalyzes the oxidation of either pyridoxine 5'-phosphate (PNP) or pyridoxamine 5'-phosphate (PMP) into pyridoxal 5'-phosphate (PLP).
  Evidence for the pathway: by sequence model
